Emx1 (MGI:MGI:95387)
GO-CAM causal activity model. Organism: Mus musculus.

Annotated activities:
- Emx1 acts causally upstream of or within cerebral cortex neuron differentiation [PMID 23178126]
- Emx1 acts causally upstream of or within neuroepithelial cell differentiation [PMID 25100583]
- Emx1 acts causally upstream of or within post-embryonic development [PMID 16892058]
- Emx1 acts causally upstream of or within response to xenobiotic stimulus (occurs in embryo) [PMID 9098922]
- Emx1 acts causally upstream of or within cerebral cortex development [PMID 25100583]
- Emx1 acts causally upstream of or within telencephalon development [PMID 25100583]
- Emx1 acts causally upstream of or within brain development [PMID 12561075]
- Emx1 acts causally upstream of or within neuron projection extension [PMID 23861879]
- Emx1 acts causally upstream of or within cerebral cortex development (results in development of cerebral cortex) [PMID 12764040]
- Emx1 acts causally upstream of or within radial glial cell differentiation [PMID 25100583]
- Emx1 acts causally upstream of or within regulation of oligodendrocyte progenitor proliferation [PMID 25100583]
- Emx1 acts causally upstream of or within neuron differentiation [PMID 12561075]
- Emx1 acts causally upstream of or within homeostasis of number of cells [PMID 25100583]
- Emx1 acts causally upstream of or within in utero embryonic development [PMID 23861879]
- Emx1 acts causally upstream of or within cerebral cortex regionalization [PMID 15147765]
- Emx1 acts causally upstream of or within brain morphogenesis [PMID 25100583]
Other statements:
- Emx1 (located in nucleus) [PMID 20887964]